MNXR135944: Phospholipase A1 (phosphatidate, n-C14:0) (periplasm)

Reaction: tetradecanoate + 2-tetradecanoyl-sn-glycerol 3-phosphate = 1,2-ditetradecanoyl-sn-glycerol 3-phosphate + H2O
Not balanced or not checked.
EC numbers: 3.1.1.32 (phospholipase A1)

The same reaction in each source database:
- ModelSEED rxn09124 (Phospholipase A1 (phosphatidate, n-C14:0) (periplasm); PLIPA1A140pp; Phospholipase A1 (phosphatidate, n-C14:0)): H2O + 1,2-ditetradecanoyl-sn-glycerol 3-phosphate = H+ + Myristic acid + 2-tetradecanoyl-sn-glycerol 3-phosphate
